Mst1r: innate immunity interactions
Curated in InnateDB. Organism: Mus musculus.

Irf8 interacts with Mst1r (physical association; Mst1r dna). chromatin immunoprecipitation array, macrophage, ascites, PMID 21731497